EC 2.6.1.42: branched-chain-amino-acid transaminase (BRENDA) (part 7 of 12)
Reaction: L-leucine + 2-oxoglutarate = 4-methyl-2-oxopentanoate + L-glutamate

Protein in Thermococcus sp.: A0A060PQX5 [Uchida 2014]
Substrates and products in Thermococcus sp.: 2-oxo-3-methylvalerate + glyoxalate <=> L-isoleucine + glycine [Uchida 2014]; DL-2-aminoheptanoate + 2-oxoglutarate <=> 2-oxoheptanoate + L-glutamate [Uchida 2014]; DL-2-aminooctanoate + 2-oxobutanoate <=> 2-oxooctanoate + L-2-aminobutanoate [Uchida 2014]; L-2-aminobutanoate + phenylpyruvate <=> 2-oxobutanoate + L-phenylalanine [Uchida 2014]; L-glutamate + glyoxalate <=> 2-oxoglutarate + glycine [Uchida 2014]; L-isoleucine + 2-oxoisocaproate <=> 3-methyl-2-oxopentanoate + L-leucine [Uchida 2014]; L-leucine + 2-oxobutanoate <=> 2-oxoisohexanoate + L-valine [Uchida 2014]; L-norleucine + 2-oxoisocaproate <=> 2-oxohexanoate + L-leucine [Uchida 2014]; L-norvaline + 2-oxocaproate <=> 2-oxopentanoate + 2-aminohexanoate [Uchida 2014]; L-phenylalanine + 2-oxovalerate <=> phenylpyruvate + L-norvaline [Uchida 2014]; L-valine + 2-oxoisovalerate <=> 2-oxoisovalerate + L-leucine [Uchida 2014]
Inhibitors (-) in Thermococcus sp.: Aminooxyacetate (residual activity 79%) [Uchida 2014]; DL-Penicillamine (residual activity 79%) [Uchida 2014]; hydroxylamine (residual activity 72%) [Uchida 2014]; Semicarbazide (residual activity 95%) [Uchida 2014]
KM in Thermococcus sp.: 0.034 mM for 2-oxo-3-methylvalerate (half transamination reaction, pH 8.0, 90°C) [Uchida 2014]; 0.06 mM for 2-oxoisocaproate (half transamination reaction, pH 8.0, 90°C) [Uchida 2014]; 0.06 mM for 2-oxocaproate (half transamination reaction, pH 8.0, 90°C) [Uchida 2014]; 0.15 mM for L-isoleucine (half transamination reaction, pH 8.0, 90°C) [Uchida 2014]; 0.16 mM for 2-oxovalerate (half transamination reaction, pH 8.0, 90°C) [Uchida 2014]; 0.18 mM for 2-oxoisovalerate (half transamination reaction, pH 8.0, 90°C) [Uchida 2014]; 0.34 mM for phenylpyruvate (half transamination reaction, pH 8.0, 90°C) [Uchida 2014]; 0.55 mM for 2-oxobutanoate (half transamination reaction, pH 8.0, 90°C) [Uchida 2014]; 0.73 mM for DL-2-aminooctanoate (half transamination reaction, pH 8.0, 90°C) [Uchida 2014]; 0.83 mM for L-valine (half transamination reaction, pH 8.0, 90°C) [Uchida 2014]; 1.2 mM for L-leucine (half transamination reaction, pH 8.0, 90°C) [Uchida 2014]; 1.7 mM for 2-oxoglutarate (half transamination reaction, pH 8.0, 90°C) [Uchida 2014]; 1.9 mM for L-norvaline (half transamination reaction, pH 8.0, 90°C) [Uchida 2014]; 2 mM for DL-2-aminoheptanoate (half transamination reaction, pH 8.0, 90°C) [Uchida 2014]; 2.4 mM for L-2-aminobutanoate (half transamination reaction, pH 8.0, 90°C) [Uchida 2014]; 3.9 mM for L-glutamate (half transamination reaction, pH 8.0, 90°C) [Uchida 2014]; 4.2 mM for L-phenylalanine (half transamination reaction, pH 8.0, 90°C) [Uchida 2014]; 12 mM for L-norleucine (half transamination reaction, pH 8.0, 90°C) [Uchida 2014]
kcat in Thermococcus sp.: 25 s-1 for L-2-aminobutanoate (half transamination reaction, pH 8.0, 90°C) [Uchida 2014]; 27 s-1 for DL-2-aminoheptanoate (half transamination reaction, pH 8.0, 90°C) [Uchida 2014]; 31 s-1 for L-valine (half transamination reaction, pH 8.0, 90°C) [Uchida 2014]; 51 s-1 for L-isoleucine (half transamination reaction, pH 8.0, 90°C) [Uchida 2014]; 52 s-1 for phenylpyruvate (half transamination reaction, pH 8.0, 90°C) [Uchida 2014]; 80 s-1 for L-phenylalanine (half transamination reaction, pH 8.0, 90°C) [Uchida 2014]; 81 s-1 for DL-2-aminooctanoate (half transamination reaction, pH 8.0, 90°C) [Uchida 2014]; 86 s-1 for L-norvaline (half transamination reaction, pH 8.0, 90°C) [Uchida 2014]; 91 s-1 for 2-oxocaproate (half transamination reaction, pH 8.0, 90°C) [Uchida 2014]; 110 s-1 for L-leucine (half transamination reaction, pH 8.0, 90°C) [Uchida 2014]; 150 s-1 for L-glutamate (half transamination reaction, pH 8.0, 90°C) [Uchida 2014]; 190 s-1 for 2-oxovalerate (half transamination reaction, pH 8.0, 90°C) [Uchida 2014]; 250 s-1 for 2-oxobutanoate (half transamination reaction, pH 8.0, 90°C) [Uchida 2014]; 260 s-1 for L-norleucine (half transamination reaction, pH 8.0, 90°C) [Uchida 2014]; 270 s-1 for 2-oxoisovalerate (half transamination reaction, pH 8.0, 90°C) [Uchida 2014]; 270 s-1 for 2-oxoisocaproate (half transamination reaction, pH 8.0, 90°C) [Uchida 2014]; 360 s-1 for 2-oxo-3-methylvalerate (half transamination reaction, pH 8.0, 90°C) [Uchida 2014]; 700 s-1 for 2-oxoglutarate (half transamination reaction, pH 8.0, 90°C) [Uchida 2014]
kcat/KM in Thermococcus sp.: 11 mM-1 s-1 for L-2-aminobutanoate (half transamination reaction, pH 8.0, 90°C) [Uchida 2014]; 13 mM-1 s-1 for DL-2-aminoheptanoate (half transamination reaction, pH 8.0, 90°C) [Uchida 2014]; 19 mM-1 s-1 for L-phenylalanine (half transamination reaction, pH 8.0, 90°C) [Uchida 2014]; 21 mM-1 s-1 for L-norleucine (half transamination reaction, pH 8.0, 90°C) [Uchida 2014]; 38 mM-1 s-1 for L-valine (half transamination reaction, pH 8.0, 90°C) [Uchida 2014]; 39 mM-1 s-1 for L-glutamate (half transamination reaction, pH 8.0, 90°C) [Uchida 2014]; 45 mM-1 s-1 for L-norvaline (half transamination reaction, pH 8.0, 90°C) [Uchida 2014]; 87 mM-1 s-1 for L-leucine (half transamination reaction, pH 8.0, 90°C) [Uchida 2014]; 110 mM-1 s-1 for DL-2-aminooctanoate (half transamination reaction, pH 8.0, 90°C) [Uchida 2014]; 150 mM-1 s-1 for phenylpyruvate (half transamination reaction, pH 8.0, 90°C) [Uchida 2014]; 350 mM-1 s-1 for L-isoleucine (half transamination reaction, pH 8.0, 90°C) [Uchida 2014]; 430 mM-1 s-1 for 2-oxoglutarate (half transamination reaction, pH 8.0, 90°C) [Uchida 2014]; 460 mM-1 s-1 for 2-oxobutanoate (half transamination reaction, pH 8.0, 90°C) [Uchida 2014]; 1200 mM-1 s-1 for 2-oxovalerate (half transamination reaction, pH 8.0, 90°C) [Uchida 2014]; 1500 mM-1 s-1 for 2-oxoisovalerate (half transamination reaction, pH 8.0, 90°C) [Uchida 2014]; 1500 mM-1 s-1 for 2-oxocaproate (half transamination reaction, pH 8.0, 90°C) [Uchida 2014]; 4600 mM-1 s-1 for 2-oxoisocaproate (half transamination reaction, pH 8.0, 90°C) [Uchida 2014]; 11000 mM-1 s-1 for 2-oxo-3-methylvalerate (half transamination reaction, pH 8.0, 90°C) [Uchida 2014]
Function in Thermococcus sp.: physiological function (Thermococcus sp. CKU-1 requires L-leucine, L-methionine, L-phenylalanine, L-threonine, L-tryptophan, and L-tyrosine for its growth, which are good substrates for BcAT. The enzyme might be involved in the degradation of these amino acids) [Uchida 2014]
pH optimum in Thermococcus sp.: 9.5 [Uchida 2014]
Temperature optimum in Thermococcus sp.: 95 °C [Uchida 2014]
pH stability in Thermococcus sp.: 6-7 [Uchida 2014]
Thermal stability in Thermococcus sp.: 90 °C (stable for at least 5 h) [Uchida 2014]
Cloning in Thermococcus sp.: expression in Escherichia coli [Uchida 2014]
Names used in Thermococcus sp.: BcaT [Uchida 2014]

Protein in Lactococcus lactis: LM0230 [Atiles 2000]; bcaT (Q7BPX6) (subsp. cremoris NCDO 763 and TIL 46; bcaT (Q7BPX6): subsp. cremoris NCDO 763 and TIL 46, same nucleotide sequence accession number in DDBJ and EMBL >) [Yvon 2000]; studied in [Bezsudnova 2017]
Reaction and mechanism in Lactococcus lactis: L-leucine + 2-oxoglutarate = 4-methyl-2-oxopentanoate + L-glutamate (reaction mechanism of aminotransferases via external aldimine, quinonoid intermediate, ketimine, and carbinolamine, overview) [Bezsudnova 2017]
Natural substrates and products in Lactococcus lactis: L-isoleucine + 2-oxoglutarate -> 3-methyl-2-oxopentanoate + L-glutamate [Atiles 2000]; L-leucine + 2-oxoglutarate <=> 4-methyl-2-oxopentanoate + L-glutamate [Atiles 2000, Yvon 2000]; L-valine + 2-oxoglutarate <=> 3-methyl-2-oxobutanoate + L-glutamate [Atiles 2000, Yvon 2000]; L-isoleucine + 2-oxoglutarate <=> 3-methyl-2-oxopentanoate + L-glutamate [Yvon 2000]
Substrates and products in Lactococcus lactis: L-isoleucine + 2-oxoglutarate <=> 3-methyl-2-oxopentanoate + L-glutamate [Atiles 2000]; L-methionine + 2-oxoglutarate <=> 4-methylsulfanyl-2-oxobutanoate + L-glutamate [Atiles 2000, Yvon 2000, Bezsudnova 2017]; L-phenylalanine + 2-oxoglutarate <=> phenylpyruvate + L-glutamate [Atiles 2000, Yvon 2000]; L-alanine + pyruvate <=> pyruvate + L-alanine [Yvon 2000]; L-cysteine + 2-oxoglutarate <=> 2-oxo-3-thiobutyrate + L-glutamate [Yvon 2000]; L-isoleucine + 2-oxo-isopentanoate <=> 2-oxoisohexanoate + L-valine [Yvon 2000]; L-isoleucine + 2-oxoisohexanoate <=> 3-methyl-2-oxopentanoate + L-leucine [Yvon 2000]; L-isoleucine + 3-phenylpyruvate <=> 2-oxoisohexanoate + L-phenylalanine [Yvon 2000]; L-isoleucine + 4-methylthio-2-oxobutyrate <=> 3-methyl-2-oxopentanoate + L-methionine [Yvon 2000]; L-isoleucine + pyruvate <=> 2-oxoisohexanoate + L-alanine [Yvon 2000]; L-leucine + 2-oxo-isohexanoate <=> 2-oxoisohexanoate + L-leucine [Yvon 2000]; L-tryptophan + 2-oxoglutarate <=> 2-oxo-3-indolylpropanoate + L-glutamate [Yvon 2000]; L-tyrosine + 2-oxoglutarate <=> p-hydroxyphenylpyruvate + L-glutamate [Yvon 2000]; L-valine + 2-oxoisopentanoate <=> 2-oxoisopentanoate + L-valine [Yvon 2000]; with 2-oxoglutarate as acceptor L-alanine is no substrate, with L-aspartate as amino donor, oxaloacetate is no amino acceptor [Yvon 2000]; 3-methyl-2-oxobutanoate + L-glutamate <=> L-valine + 2-oxoglutarate [Bezsudnova 2017]; 4-methyl-2-oxopentanoate + L-glutamate <=> L-leucine + 2-oxoglutarate [Bezsudnova 2017]; 4-methylsulfanyl-2-oxobutanoate + L-glutamate <=> L-methionine + 2-oxoglutarate [Bezsudnova 2017]; beta-phenylpyruvate + L-glutamate <=> L-phenylalanine + 2-oxoglutarate [Bezsudnova 2017]; L-cysteine + 2-oxoglutarate -> 2-oxo-3-thiobutyrate + L-glutamate [Bezsudnova 2017]; L-isoleucine + 2-oxoglutarate <=> 3-methyl-2-oxopentanoate + L-glutamate (high activity) [Bezsudnova 2017]; L-leucine + 2-oxoglutarate <=> 4-methyl-2-oxopentanoate + L-glutamate [Bezsudnova 2017]; L-phenylalanine + 2-oxoglutarate <=> beta-phenylpyruvate + L-glutamate [Bezsudnova 2017]; L-valine + 2-oxoglutarate <=> 3-methyl-2-oxobutanoate + L-glutamate [Bezsudnova 2017]; the substrate preference of 2-oxoacids is 2-oxoglutarate > 4-methyl-2-oxovalerate > 2-oxoisovalerate > 4-methylthio-2-oxobutyrate (Met) > beta-phenylpyruvate (Phe) >> pyruvate, and for amino acids it is L-Ile > L-Leu > L-Val > L-Met > L-Cys > L-Phe [Bezsudnova 2017]; pyruvate + L-glutamate <=> L-alanine + 2-oxoglutarate (low activity) [Bezsudnova 2017]
Cofactors in Lactococcus lactis: pyridoxal 5'-phosphate [Yvon 2000]; pyridoxal 5'-phosphate (PLP, dependent on) [Bezsudnova 2017]
Inhibitors (-) in Lactococcus lactis: Co2+ [Yvon 2000]; CoCl2 [Yvon 2000]; Cu2+ [Yvon 2000]; CuCl2 [Yvon 2000]; hydroxylamine [Yvon 2000]; iodoacetamide [Yvon 2000]; iodoacetic acid [Yvon 2000]; phenylhydrazine [Yvon 2000]; ZnCl2 [Yvon 2000]
Specific activity in Lactococcus lactis: 0.7 µmol/min/mg (substrate L-phenylalanine) [Atiles 2000]; 2.4 µmol/min/mg (substrate L-methionine) [Atiles 2000]; 25 µmol/min/mg (substrate L-valine) [Atiles 2000]; 27 µmol/min/mg (substrate L-leucine) [Atiles 2000]; 47 µmol/min/mg (substrate L-isoleucine) [Atiles 2000]; 94 µmol/min/mg (substrate L-isoleucine + 2-oxoglutarate) [Yvon 2000]; 94 µmol/min/mg (pH 9.0, 37°C, substrate L-isoleucine) [Bezsudnova 2017]
Function in Lactococcus lactis: evolution (branched-chain amino acid aminotransferases (BCATs) differ from other (S)-selective transaminases (TAs) in 3D-structure and organization of the PLP-binding domain. Unlike other (S)-selective TAs, BCATs belong to the PLP fold type IV and are characterized by the proton transfer on the re-face of PLP, in contrast to the si-specificity of proton transfer in fold type I (S)-selective TAs. Moreover, BCATs are the only (S)-selective enzymes within fold type IV TAs. Dual substrate recognition in BCATs is implemented via the lock and key mechanism without side-chain rearrangements of the active site residues. Another feature of the active site organization in BCATs is the binding of the substrate alpha-COOH group on the P-side of the active site near the PLP phosphate group. Close localization of two charged groups seems to increase the effectiveness of external aldimine formation in BCAT catalysis) [Bezsudnova 2017]; metabolism (BCAT are the key enzymes of BCAA metabolism in all organisms) [Bezsudnova 2017]; structure-function analysis and substrate specificity, comparisons, overview [Bezsudnova 2017]; physiological function (branched-chain amino acid aminotransferases (BCATs) catalyze reversible stereoselective transamination of branched-chain amino acids (BCAAs) L-leucine, L-isoleucine, and L-valine. The catalysis proceeds through the ping-pong mechanism with the assistance of the cofactor pyridoxal 5'-phosphate (PLP)) [Bezsudnova 2017]
Subunits in Lactococcus lactis: dimer (2 * 38000, homodimer, SDS-PAGE) [Yvon 2000]; homodimer (2 * 37400, SDS-PAGE) [Bezsudnova 2017]
Molecular weight in Lactococcus lactis: 38000 Da (2 * 38000, homodimer, SDS-PAGE) [Yvon 2000]; 64000 Da (gel filtration) [Yvon 2000]
pH optimum in Lactococcus lactis: 7.5 [Yvon 2000]; 7.5 (assay at) [Bezsudnova 2017]
Temperature optimum in Lactococcus lactis: 35-40 °C [Yvon 2000]; 37 °C (assay at) [Bezsudnova 2017]
Thermal stability in Lactococcus lactis: 50-60 °C (partially inactivated by heating at 50°, 40% inactivation after 30 min, more than 80% inactivation after 30 min at 60°C) [Yvon 2000]
Stability in Lactococcus lactis: pure enzyme is not stable [Yvon 2000]
Storage in Lactococcus lactis: -20°C, storage results in a very rapid loss of all activity [Yvon 2000]; 0°C, storage results in a very rapid loss of all activity [Yvon 2000]; 6°C, fairly stable for 1 week [Yvon 2000]
Cloning in Lactococcus lactis: LM0230 ilvE gene identified by complementation in Escherichia coli DL39 [Atiles 2000]; NCDO 763, gene cloned and sequenced with luciferase gene as the reporter [Yvon 2000]
Application in Lactococcus lactis: nutrition (widely used as starter in the cheese industry) [Yvon 2000]
Names used in Lactococcus lactis: BcaT [Yvon 2000, Bezsudnova 2017]; branched-chain amino acid aminotransferase [Bezsudnova 2017]; IlvE [Bezsudnova 2017]

Protein in Methanococcus aeolicus: studied in [Xing 1991, Xing 1974]; ilvE (A6UWA0) [Bezsudnova 2017]
Reaction and mechanism in Methanococcus aeolicus: L-leucine + 2-oxoglutarate = 4-methyl-2-oxopentanoate + L-glutamate (reaction mechanism of aminotransferases via external aldimine, quinonoid intermediate, ketimine, and carbinolamine, overview) [Bezsudnova 2017]
Natural substrates and products in Methanococcus aeolicus: L-isoleucine + 2-oxoglutarate <=> 3-methyl-2-oxopentanoate + L-glutamate [Xing 1991]; L-leucine + 2-oxoglutarate <=> 4-methyl-2-oxopentanoate + L-glutamate (biosynthesis of the branched-chain amino acids L-valine, L-isoleucine and L-leucine) [Xing 1991]; L-leucine + 2-oxoglutarate <=> 4-methyl-2-oxopentanoate + L-glutamate (last step in the biosynthesis of the branched-chain amino acids L-isoleucine, L-valine and L-leucine) [Xing 1991]; L-valine + 2-oxoglutarate <=> 3-methyl-2-oxobutanoate + L-glutamate [Xing 1991]
Substrates and products in Methanococcus aeolicus: L-isoleucine + 2-oxo-3-methylpentanoate <=> 2-oxoisohexanoate + L-isoleucine [Xing 1991]; L-isoleucine + 2-oxo-isopentanoate <=> 2-oxoisohexanoate + L-valine [Xing 1991]; L-isoleucine + 2-oxoisohexanoate <=> 3-methyl-2-oxopentanoate + L-leucine [Xing 1991]; L-leucine + 2-oxoglutarate <=> 4-methyl-2-oxopentanoate + L-glutamate [Xing 1991]; L-isoleucine + 2-oxoglutarate -> L-glutamate + 3-methyl-2-oxopentanoate [Xing 1974]; L-leucine + 2-oxoglutarate -> 4-methyl-2-oxopentanoate + L-glutamate [Xing 1974]; L-phenylalanine + 2-oxoglutarate -> phenylpyruvate + L-glutamate [Xing 1974]; L-tryptophan + 2-oxoglutarate -> L-glutamic acid + 3-indole-2-oxopropanoate [Xing 1974]; L-tyrosine + 2-oxoglutarate -> p-hydroxyphenylpyruvate + L-glutamate [Xing 1974]; L-valine + 2-oxoglutarate -> 3-methyl-2-oxobutanoate + L-glutamate [Xing 1974]; L-isoleucine + 2-oxoglutarate <=> 3-methyl-2-oxopentanoate + L-glutamate (high activity) [Bezsudnova 2017]; L-leucine + 2-oxoglutarate <=> 4-methyl-2-oxopentanoate + L-glutamate (highly preferred substrates) [Bezsudnova 2017]; L-phenylalanine + 2-oxoglutarate <=> phenylpyruvate + L-glutamate [Bezsudnova 2017]; L-tryptophan + 2-oxoglutarate <=> 2-oxo-3-indolylpropanoate + L-glutamate [Bezsudnova 2017]; L-tyrosine + 2-oxoglutarate <=> 4-hydroxyphenylpyruvate + L-glutamate [Bezsudnova 2017]; L-valine + 2-oxoglutarate <=> 3-methyl-2-oxobutanoate + L-glutamate [Bezsudnova 2017]; the substrate preference of 2-oxoacids is specific for 2-oxoglutarate, and for amino acids it is L-Leu = L-Val > L-Ile > L-Tyr > L-Trp > L-Phe [Bezsudnova 2017]
Cofactors in Methanococcus aeolicus: pyridoxal 5'-phosphate (PLP, dependent on) [Bezsudnova 2017]
Metals and ions in Methanococcus aeolicus: Mg2+ (5 mM MgCl2 stimulates by 26%) [Xing 1974]; Mn2+ (5 mM MgCl2 stimulates by 34%) [Xing 1974]
Inhibitors (-) in Methanococcus aeolicus: 2-oxoglutarate (5 mM 2-oxoglutarate inhibits the transamination of the 6.3-fold purified enzyme, of valine and isoleucine by about 50%, but the leucine activity is less affected. Inhibition is competitive with respect to valine) [Xing 1974]; L-cysteine (10 mM, inhibits activity with isoleucine and tyrosine by 22 and 34%, respectively) [Xing 1974]; L-isoleucine (with 1 mM tyrosine as the substrate, 10 mM isoleucine inhibits activity by 94%) [Xing 1974]; L-leucine (with 1 mM tyrosine as the substrate, 10 mM leucine inhibits activity by 93%) [Xing 1974]; L-methionine (10 mM methionine inhibits the activity with 1 mM tyrosine and phenylalanine by 86 and 59%, respectively, but it has no effect on the isoleucine activity) [Xing 1974]; L-phenylalanine (with 2 mM isoleucine as the substrate, 10 mM phenylalanine inhibits activity by 46%) [Xing 1974]; L-valine (with 1 mM tyrosine as the substrate, 10 mM valine inhibits activity by 78%) [Xing 1974]; not inhibited by 5 mM KCI, NaCl, CuCl2, NiCl2, CoCl2, or FeCl2. No of activity with tyrosine by 10 mM aspartate, arginine, asparagine, glutamine, glycine, histidine, lysine, proline, serine, threonine or alanine [Xing 1974]; ZnCl2 (5 mM, 50% inhibition) [Xing 1974]
Ki in Methanococcus aeolicus: 1.9 mM for 2-oxoglutarate (6.3-fold purified enzyme, pH and temperature not specified in the publication) [Xing 1974]
KM in Methanococcus aeolicus: 0.1 mM for L-phenylalanine (pH and temperature not specified in the publication) [Xing 1974]; 0.1 mM for 2-oxoglutarate (pH and temperature not specified in the publication, cosubstrate: L-phenylalanine) [Xing 1974]; 0.1 mM for 2-oxoglutarate (pH and temperature not specified in the publication, cosubstrate: L-tryptophan) [Xing 1974]; 0.1 mM for 2-oxoglutarate (pH and temperature not specified in the publication, cosubstrate: L-tyrosine) [Xing 1974]; 0.3 mM for 2-oxoglutarate (pH and temperature not specified in the publication, cosubstrate: L-isoleucine) [Xing 1974]; 0.3 mM for 2-oxoglutarate (pH and temperature not specified in the publication, cosubstrate: L-valine) [Xing 1974]; 0.6 mM for 2-oxoglutarate (pH and temperature not specified in the publication, cosubstrate: L-leucine) [Xing 1974]; 1.1 mM for L-tyrosine (pH and temperature not specified in the publication) [Xing 1974]; 1.1 mM for L-leucine (pH and temperature not specified in the publication) [Xing 1974]; 1.4 mM for L-isoleucine (pH and temperature not specified in the publication) [Xing 1974]; 2.8 mM for L-tryptophan (pH and temperature not specified in the publication) [Xing 1974]; 2.8 mM for L-valine (pH and temperature not specified in the publication) [Xing 1974]; 0.6 mM for 2-oxoglutarate (pH 7.5, 37°C) [Bezsudnova 2017]; 1.1 mM for L-leucine (pH 7.5, 37°C) [Bezsudnova 2017]
Specific activity in Methanococcus aeolicus: 0.006 µmol/min/mg [Xing 1991]; 1.5 µmol/min/mg (pH 7.5, 37°C, substrate L-leucine) [Bezsudnova 2017]
Function in Methanococcus aeolicus: evolution (branched-chain amino acid aminotransferases (BCATs) differ from other (S)-selective transaminases (TAs) in 3D-structure and organization of the PLP-binding domain. Unlike other (S)-selective TAs, BCATs belong to the PLP fold type IV and are characterized by the proton transfer on the re-face of PLP, in contrast to the si-specificity of proton transfer in fold type I (S)-selective TAs. Moreover, BCATs are the only (S)-selective enzymes within fold type IV TAs. Dual substrate recognition in BCATs is implemented via the lock and key mechanism without side-chain rearrangements of the active site residues. Another feature of the active site organization in BCATs is the binding of the substrate alpha-COOH group on the P-side of the active site near the PLP phosphate group. Close localization of two charged groups seems to increase the effectiveness of external aldimine formation in BCAT catalysis) [Bezsudnova 2017]; metabolism (BCAT are the key enzymes of BCAA metabolism in all organisms) [Bezsudnova 2017]; structure-function analysis and substrate specificity, comparisons, overview [Bezsudnova 2017]; physiological function (branched-chain amino acid aminotransferases (BCATs) catalyze reversible stereoselective transamination of branched-chain amino acids (BCAAs) L-leucine, L-isoleucine, and L-valine. The catalysis proceeds through the ping-pong mechanism with the assistance of the cofactor pyridoxal 5'-phosphate (PLP)) [Bezsudnova 2017]
Subunits in Methanococcus aeolicus: homohexamer (6 * 31800, SDS-PAGE) [Bezsudnova 2017]
Molecular weight in Methanococcus aeolicus: 150000 Da (gel filtration) [Xing 1991]; 188000 Da (gel filtration) [Xing 1974]
pH optimum in Methanococcus aeolicus: 7.5 [Xing 1974]; 7.5 (assay at) [Bezsudnova 2017]
Temperature optimum in Methanococcus aeolicus: 37 °C (assay at) [Bezsudnova 2017]
pI in Methanococcus aeolicus: 4.9 (isoelectric focusing) [Xing 1974]
Purification in Methanococcus aeolicus: partial [Xing 1991, Xing 1974]
Names used in Methanococcus aeolicus: BcaT [Xing 1991, Xing 1974, Bezsudnova 2017]; branched-chain aminotransferase [Xing 1974]; branched-chain amino acid aminotransferase [Bezsudnova 2017]; IlvE [Bezsudnova 2017]

Protein in Saccharomyces cerevisiae: BAT1 (P38891), BAT2 (P47176) (BAT1 (P38891): YR6a, YPH501, Bat1p, amino acid sequence accession number; BAT2 (P47176): YR6a, YPH501, Bat2p, amino acid sequence accession number) [Kispal 1996]; BAT2 (P47176) (strains MD101, 22, 133, 124, 138 and AE55, 16, 25 and 89) [Eden 2001]; BAT2 (P47176) [Lin 2001]; studied in [Lilly 2006, Kingsbury 2015]; BAT1 (P38891) [Koonthongkaew 2020]; BAT1 (P38891), BAT2 (P47176) [Antunes 2019, Hammer 2017, Takpho 2018]
Natural substrates and products in Saccharomyces cerevisiae: L-isoleucine + 2-oxoglutarate <=> 3-methyl-2-oxopentanoate + L-glutamate [Eden 2001, Koonthongkaew 2020, Takpho 2018]; L-leucine + 2-oxoglutarate <=> 4-methyl-2-oxopentanoate + L-glutamate (involved in production of fusel alcohols during fermentation) [Eden 2001]; L-valine + 2-oxoglutarate <=> 3-methyl-2-oxobutanoate + L-glutamate [Eden 2001, Koonthongkaew 2020, Hammer 2017, Takpho 2018]; L-leucine + 2-oxoglutarate <=> 4-methyl-2-oxopentanoate + L-glutamate [Koonthongkaew 2020, Antunes 2019, Takpho 2018]
Substrates and products in Saccharomyces cerevisiae: L-leucine + 2-oxo-3-methylpentanoate <=> 2-oxoisohexanoate + L-isoleucine [Kispal 1996]; L-leucine + 2-oxoisohexanoate <=> 2-oxoisohexanoate + L-leucine [Kispal 1996]; L-leucine + 3-methyl-2-oxobutanoate <=> 4-methyl-2-oxopentanoate + L-valine [Kispal 1996]; L-leucine + pyruvate <=> 2-oxoisohexanoate + L-alanine [Kispal 1996]; L-leucine + 2-oxoglutarate <=> 4-methyl-2-oxopentanoate + L-glutamate [Eden 2001]; L-leucine + 2-oxoglutarate -> 4-methyl-2-oxopentanoate + L-glutamate [Lilly 2006]; L-valine + 2-oxoglutarate -> 3-methyl-2-oxobutanoate + L-glutamate [Lilly 2006]
Cofactors in Saccharomyces cerevisiae: pyridoxal 5'-phosphate [Lilly 2006, Koonthongkaew 2020, Antunes 2019, Hammer 2017]; pyridoxal 5'-phosphate (PLP) [Takpho 2018]
Function in Saccharomyces cerevisiae: physiological function (branched-chain aminotransferase yeast mutants exhibit severely compromised target of rapamycin complex TORC1 activity, which is partially restored by expression of isoofrm Bat1 active site mutants, implicating both catalytic and structural roles of branched-chain aminotransferases in TORC1 control. Bat1 interacts with branched-chain amino acid metabolic enzymes and, in a leucine-dependent fashion, with the tricarboxylic acid-cycle enzyme aconitase. Branched-chain aminotransferase mutation perturbs tricarboxylic acid-cycle intermediate levels, consistent with a tricarboxylic acid-cycle block, and results in low ATP levels, activation of AMPK, and TORC1 inhibition) [Kingsbury 2015]; malfunction (the phenotypes of mutant A234D and bat1 deletion mutant are similar with a repressive growth rate in the logarithmic phase, decreases in intracellular valine and leucine content in the logarithmic and stationary growth phases, respectively, an increase in fusel alcohol content in culture medium, and a decrease in the carbon dioxide productivity, overview. Effect of hyperosmotic stress on yeast cells expressing Bat1) [Koonthongkaew 2020]; metabolism (inside the yeast mitochondria, both valine (Val) and leucine (Leu) are primarily biosynthesized from two pyruvates while isoleucine (Ile) is produced from an initial alpha-ketobutyrate molecule. Pyruvate and alpha-ketobutyrate are then converted into alpha-ketoisovalerate (KIV) and alpha-keto-beta-methylvalerate (KMV), respectively, through the same pathway. In contrast, alpha-ketoisocaproate (KIC) is synthesized from KIV. KIV, KMV, and KIC are finally transaminated to Val, Ile, and Leu, respectively, by the mitochondrial and cytoplasmic BCAA aminotransferases (BCATs) Bat1 and Bat2, respectively) [Koonthongkaew 2020]; physiological function (the mitochondrial branched-chain amino acid (BCAA) aminotransferase Bat1 plays an important role in the synthesis of branched-chain amino acids, i.e. valine, leucine, and isoleucine) [Koonthongkaew 2020]; malfunction (mutation of BCATs results in perturbed TCA-cycle intermediate levels, which in turn lead to reduced ATP levels and inhibition of TORC1) [Antunes 2019]; physiological function (isozyme BCAT1 is a suppressor of the taz1DELTA growth defect in yeast cells. Abolishing yeast Taz1 results in decreased total CL amounts, increased levels of MLCL, and mitochondrial dysfunction. The mitochondrial dysfunction leads to the Barth syndrome (BTHS), a metabolic and neuromuscular disorder. But elevated levels of Bat1 (BCAT1) or Bat2 (BCAT2) do not restore the reduced membrane potential, altered stability of respiratory complexes, or the defective accumulation of MLCL species in yeast taz1DELTA cells. Multi-copy suppressor screening. The growth defect rescue in both yeast and mammalian taz1-defective cells with the two different BCAT isoforms is similar. In both cell types, the mitochondrial isoform has a higher rescue capacity. Hence, although the mitochondrial and cytosolic isoforms have overlapping functions in transamination reactions, it appears that their products are required more in mitochondria and that they are not completely free to equilibrate between the matrix of mitochondria and the cytosol. Bat1 has been reported to interact with the TCA cycle enzyme aconitase) [Antunes 2019]
Function in Saccharomyces cerevisiae: physiological function (isozyme BCAT2 is a suppressor of the taz1DELTA growth defect in yeast cells. Abolishing yeast Taz1 results in decreased total CL amounts, increased levels of MLCL, and mitochondrial dysfunction. The mitochondrial dysfunction leads to the Barth syndrome (BTHS), a metabolic and neuromuscular disorder. But elevated levels of isozymes Bat1 (BCAT1) or Bat2 (BCAT2) do not restore the reduced membrane potential, altered stability of respiratory complexes, or the defective accumulation of MLCL species in yeast taz1DELTA cells. Multi-copy suppressor screening. The growth defect rescue in both yeast and mammalian taz1-defective cells with the two different BCAT isoforms is similar. In both cell types, the mitochondrial isoform has a higher rescue capacity. Hence, although the mitochondrial and cytosolic isoforms have overlapping functions in transamination reactions, it appears that their products are required more in mitochondria and that they are not completely free to equilibrate between the matrix of mitochondria and the cytosol) [Antunes 2019]; malfunction (because deletion of BAT1 only slightly affects cell growth in the absence of externally supplied BCAAs (isoleucine, leucine, valine) and deletion of BAT2 has no effect, mitochondrial carriers must exist to transport branched-chain 2-oxo acids and amino acids from the mitochondria to the cytosol. In contrast, strains with both BAT1 and BAT2 deleted are auxotrophic for BCAAs) [Hammer 2017]; malfunction (deletion of BAT1 alone increases isobutanol production by 14.2fold compared to wild-type strains in media lacking valine, interactions between valine and the regulatory protein Ilv6p affect isobutanol production. Compartmentalizing the five-gene isobutanol biosynthetic pathway in mitochondria of BAT1 deletion strains results in an additional 2.1-fold increase in isobutanol production in the absence of valine. While valine inhibits isobutanol production, it boosts 2-methyl-1-butanol production. Because deletion of BAT1 only slightly affects cell growth in the absence of externally supplied BCAAs (isoleucine, leucine, valine) and deletion of BAT2 has no effect, mitochondrial carriers must exist to transport branched-chain 2-oxo acids and amino acids from the mitochondria to the cytosol. In contrast, strains with both BAT1 and BAT2 deleted are auxotrophic for BCAAs. Bat1 overexpression phenotype, overview) [Hammer 2017]; metabolism (the enzyme is involved in branched-chain amino acids (BCAAs) biosynthesis. Degradation of BCAAs begins with transamination reactions, catalyzed by branched-chain amino acid transaminases (BCATs) located in the mitochondria (Bat1p) and cytosol (Bat2p). Two competing isobutanol pathways can be manipulated by overexpressing or deleting BAT1 or BAT2. Interactions between valine and the regulatory protein Ilv6p affect isobutanol production. While valine inhibits isobutanol production, it boosts 2-methyl-1-butanol production) [Hammer 2017]
Function in Saccharomyces cerevisiae: metabolism (the enzyme is involved in branched-chain amino acids (BCAAs) biosynthesis. Two competing isobutanol pathways can be manipulated by overexpressing or deleting BAT1 or BAT2. Degradation of BCAAs begins with transamination reactions, catalyzed by branched-chain amino acid transaminases (BCATs) located in the mitochondria (Bat1p) and cytosol (Bat2p). Interactions between valine and the regulatory protein Ilv6p affect isobutanol production. While valine inhibits isobutanol production, it boosts 2-methyl-1-butanol production) [Hammer 2017]; physiological function (role of branched-chain amino acid transaminases in Saccharomyces cerevisiae isobutanol biosynthesis, analysis of the isobutanol production in two genetic backgrounds, i.e. CEN.PK2-1C and BY4741, pathways overview) [Hammer 2017]; malfunction (yeast strains with a single gene disruption of BAT1 or BAT2 are constructed and only DELTAbat1 cells show the slow-growth phenotype. There is no mitochondrial localization in mutant Bat1-MTS, whereas mutant Bat2+MTS is relocalized into the mitochondria. Bat1 and Bat2 isozymes deletion mutants phenotype analysis and comparison, detailed overview) [Takpho 2018]; malfunction (yeast strains with a single gene disruption of BAT1 or BAT2 are constructed and only DELTAbat1 cells show the slow-growth phenotype. There is no mitochondrial localization in mutant Bat1-MTS, whereas mutant Bat2+MTS is relocalized into the mitochondria. Bat1 and Bat2 isozymes deletion mutants phenotype analysis and comparison, detailed overview. The bat1 mutations affect valine but not leucine and isoleucine biosynthesis, lacking of Bat1 has the less effect on leucine biosynthesis) [Takpho 2018]; metabolism (the enzyme is involved in the branched-chain amino acid biosynthesis. The mitochondria are the major site of valine biosynthesis, and mitochondrial BCAT, Bat1, is important for valine biosynthesis in Saccharomyces cerevisiae. Unlike in higher eukaryotes, the Saccharomyces cerevisiae BCATs, Bat1 and Bat2, can function in both anabolic and catabolic pathways as the final step in the biosynthesis and the first step in the degradation of BCAAs) [Takpho 2018]; physiological function (isozymes Bat1 and Bat2 play distinct roles in branched-chain amino acid aminotransferase (BCAT) BCAAs biosynthesis) [Takpho 2018]
Localisation in Saccharomyces cerevisiae: cytosol [Kispal 1996, Antunes 2019, Hammer 2017, Takpho 2018]; mitochondrion [Kispal 1996, Lin 2001, Kingsbury 2015, Koonthongkaew 2020, Antunes 2019, Hammer 2017, Takpho 2018]; mitochondrion (mitochondrial matrix) [Kispal 1996]; subcellular localization of wild-type and mutant enzymes, overview [Takpho 2018]

References:
[Xing 1991] Xing, R.; Whitman, W.B. Characterization of enzymes of the branched-chain amino acid biosynthetic pathway in Methanococcus spp (1991), J. Bacteriol., 173, 2086-2092.
[Xing 1974] Xing, R.; Whitman, W.B. Characterization of amino acid aminotransferases of Methanococcus aeolicus (1974), J. Bacteriol., 174, 541-548.
[Kispal 1996] Kispal, G.; Steiner, H.; Court, D.A.; Rolinski, B.; Lill, R. Mitochondrial and cytosolic branched-chain amino acid transaminases from yeast, homologs of the myc oncogene-regulated Eca39 protein (1996), J. Biol. Chem., 271, 24458-24464.
[Atiles 2000] Atiles, M.W.; Dudley, E.G.; Steele, J.L. Gene cloning, sequencing, and inactivation of the branched-chain aminotransferase of Lactococcus lactis LM0230 (2000), Appl. Environ. Microbiol., 66, 2325-2329.
[Yvon 2000] Yvon, M.; Chambellon, E.; Bolotin, A.; Roudot-Algaron, F. Characterization and role of the branched-chain aminotransferase (BcaT) isolated from Lactococcus lactis subsp. cremoris NCDO 763 (2000), Appl. Environ. Microbiol., 66, 571-577.
[Eden 2001] Eden, A.; Van Nedervelde, L.; Drukker, M.; Benvenisty, N.; Debourg, A. Involvement of branched-chain amino acid aminotransferases in the production of fusel alcohols during fermentation in yeast (2001), Appl. Microbiol. Biotechnol., 55, 296-300.
[Lin 2001] Lin, H.M.; Kaneshige, M.; Zhao, L.; Zhang, X.; Hanover, J.A.; Cheng, S.Y. An isoform of branched-chain aminotransferase is a novel co-repressor for thyroid hormone nuclear receptors (2001), J. Biol. Chem., 276, 48196-48205.
[Lilly 2006] Lilly, M.; Bauer, F.F.; Styger, G.; Lambrechts, M.G.; Pretorius, I.S. The effect of increased branched-chain amino acid transaminase activity in yeast on the production of higher alcohols and on the flavour profiles of wine and distillates (2006), FEMS Yeast Res., 6, 726-743.
[Uchida 2014] Uchida, Y.; Hayashi, H.; Washio, T.; Yamasaki, R.; Kato, S.; Oikawa, T. Cloning and characterization of a novel fold-type I branched-chain amino acid aminotransferase from the hyperthermophilic archaeon Thermococcus sp. CKU-1 (2014), Extremophiles, 18, 589-602.
[Kingsbury 2015] Kingsbury, J.M.; Sen, N.D.; Cardenas, M.E. Branched-chain aminotransferases control TORC1 signaling in Saccharomyces cerevisiae (2015), PLoS Genet., 11, e1005714.
[Koonthongkaew 2020] Koonthongkaew, J.; Toyokawa, Y.; Ohashi, M.; Large, C.R.L.; Dunham, M.J.; Takagi, H. Effect of the Ala234Asp replacement in mitochondrial branched-chain amino acid aminotransferase on the production of BCAAs and fusel alcohols in yeast (2020), Appl. Microbiol. Biotechnol., 104, 7915-7925 .
[Bezsudnova 2017] Bezsudnova, E.Y.; Boyko, K.M.; Popov, V.O. Properties of bacterial and archaeal branched-chain amino acid aminotransferases (2017), Biochemistry (Moscow), 82, 1572-1591 .
[Antunes 2019] Antunes, D.; Chowdhury, A.; Aich, A.; Saladi, S.; Harpaz, N.; Stahl, M.; Schuldiner, M.; Herrmann, J.M.; Rehling, P.; Rapaport, D. Overexpression of branched-chain amino acid aminotransferases rescues the growth defects of cells lacking the Barth syndrome-related gene TAZ1 (2019), J. Mol. Med., 97, 269-279 .
[Hammer 2017] Hammer, S.K.; Avalos, J.L. Uncovering the role of branched-chain amino acid transaminases in Saccharomyces cerevisiae isobutanol biosynthesis (2017), Metab. Eng., 44, 302-312 .
[Takpho 2018] Takpho, N.; Watanabe, D.; Takagi, H. Valine biosynthesis in Saccharomyces cerevisiae is regulated by the mitochondrial branched-chain amino acid aminotransferase Bat1 (2018), Microb. Cell, 5, 293-299 .